Pathway: thiamine diphosphate biosynthesis
Organism: Haemophilus influenzae (strain PittEE)

Class: Cofactor biosynthesis

Member: tRNA sulfurtransferase, gene thiI (CGSHiEE_04780), UniProt A5UC48, EC 2.8.1.4
  [ThiI sulfur-carrier protein]-S-sulfanyl-L-cysteine + a uridine in tRNA + 2 reduced [2Fe-2S]-[ferredoxin] + ATP + H(+) = [ThiI sulfur-carrier protein]-L-cysteine + a 4-thiouridine in tRNA + 2 oxidized [2Fe-2S]-[ferredoxin] + AMP + diphosphate [RHEA:24176]
  [ThiS sulfur-carrier protein]-C-terminal Gly-Gly-AMP + S-sulfanyl-L-cysteinyl-[cysteine desulfurase] + AH2 = [ThiS sulfur-carrier protein]-C-terminal-Gly-aminoethanethioate + L-cysteinyl-[cysteine desulfurase] + A + AMP + 2 H(+) [RHEA:43340]
  Location: Cytoplasm
  Function: Catalyzes the ATP-dependent transfer of a sulfur to tRNA to produce 4-thiouridine in position 8 of tRNAs, which functions as a near-UV photosensor. Also catalyzes the transfer of sulfur to the sulfur carrier protein ThiS, forming ThiS-thiocarboxylate. This is a step in the synthesis of thiazole, in the thiamine biosynthesis pathway. The sulfur is donated as persulfide by IscS.
  Evidence for the pathway: by sequence model

Sub-pathway: 4-methyl-5-(2-phosphoethyl)-thiazole from 5-(2-hydroxyethyl)-4-methylthiazole
Step 1 of 1: Hydroxyethylthiazole kinase, gene thiM (CGSHiEE_00920), UniProt A5UA73, EC 2.7.1.50
  5-(2-hydroxyethyl)-4-methylthiazole + ATP = 4-methyl-5-(2-phosphooxyethyl)-thiazole + ADP + H(+) [RHEA:24212]
  Cofactors: Mg(2+)
  Evidence for the pathway: by sequence model

Sub-pathway: thiamine phosphate from 4-amino-2-methyl-5-diphosphomethylpyrimidine and 4-methyl-5-(2-phosphoethyl)-thiazole
Step 1 of 1: Thiamine-phosphate synthase, gene thiE (CGSHiEE_00910), UniProt A5UA71, EC 2.5.1.3
  2-[(2R,5Z)-2-carboxy-4-methylthiazol-5(2H)-ylidene]ethyl phosphate + 4-amino-2-methyl-5-(diphosphooxymethyl)pyrimidine + 2 H(+) = thiamine phosphate + CO2 + diphosphate [RHEA:47844]
  2-(2-carboxy-4-methylthiazol-5-yl)ethyl phosphate + 4-amino-2-methyl-5-(diphosphooxymethyl)pyrimidine + 2 H(+) = thiamine phosphate + CO2 + diphosphate [RHEA:47848]
  4-methyl-5-(2-phosphooxyethyl)-thiazole + 4-amino-2-methyl-5-(diphosphooxymethyl)pyrimidine + H(+) = thiamine phosphate + diphosphate [RHEA:22328]
  Cofactors: Mg(2+)
  Function: Condenses 4-methyl-5-(beta-hydroxyethyl)thiazole monophosphate (THZ-P) and 2-methyl-4-amino-5-hydroxymethyl pyrimidine pyrophosphate (HMP-PP) to form thiamine monophosphate (TMP).
  Evidence for the pathway: by sequence model
